CREB3L1 (cAMP responsive element binding protein 3 like 1)
Homo sapiens, CollecTRI

Content: signed transcription factor to target gene interactions collected from curated and text-mined resources

Activated targets (3):
- HSPA5 (heat shock protein family A (Hsp70) member 5): ExTRI, GEREDB; PMID 15572842, 15665855
- NOS2 (nitric oxide synthase 2): GEREDB; PMID 17617614
- OXT (oxytocin/neurophysin I prepropeptide): SIGNOR; PMID 35051932

Repressed targets (4):
- FGFBP1 (fibroblast growth factor binding protein 1): GOA; PMID 27121396
- CHST3 (carbohydrate sulfotransferase 3): ExTRI, NTNU curated; PMID 24716865
- SLC1A4 (solute carrier family 1 member 4): GEREDB, TRRUST; PMID 17617614
- FGF2 (fibroblast growth factor 2): GOA; PMID 27121396

Targets with no sign in the literature, counted as activated by default (4):
- AVP (arginine vasopressin): ExTRI; PMID 24623760
- COL1A1 (collagen type I alpha 1 chain): GEREDB; PMID 19767743
- GFAP (glial fibrillary acidic protein): ExTRI; PMID 22828627
- SDCBP (syndecan binding protein): ExTRI; PMID 24716865
